Target: ORC6
Organism: Homo sapiens
Identifier: Q9Y5N6
Protein name: Origin recognition complex subunit 6

Regulation collected from pathway and interaction resources:
- CDC7 (Cell division cycle 7-related protein kinase) acts on ORC6 [ACSN, HPRD, Lit-BM-17, PhosphoPoint, SPIKE; PMID 15279786, 17018296, 17102137, 17116885, 17296725, 17303408, 17582221, 17660363, 18590585, 19793801, 7575488, 12614612, 15232106, 17145710]
- CDK1 (Cyclin-dependent kinase 1) acts on ORC6 [ACSN, HPRD, PhosphoSite, iPTMnet, phosphoELM; PMID 15279786, 17102137, 17116885, 17296725, 17303408, 17582221, 17660363, 18590585, 19793801, 7575488]
- ATM (Serine-protein kinase ATM) acts on ORC6 [SPIKE; PMID 17525332]
- Phosphorylation at Thr195 by CDK1 [HPRD, PhosphoSite, phosphoELM]
- Binding partners, no direction known: CDC6 [HPRD, Lit-BM-17, SPIKE, Wang; PMID 15232106, 17145710]; HMGA1 [DIP, IntAct, Lit-BM-17; PMID 18234858]; LHX4 [HuRI, IntAct; PMID 25416956, 31515488, 32296183]; MCM2 [HPRD, Lit-BM-17, SPIKE, Wang; PMID 15232106, 17145710]; MCM4 [HPRD, Lit-BM-17, SPIKE, Wang; PMID 15232106, 17145710]; MCM5 [HPRD, Wang; PMID 12614612]; MCM6 [HPRD, Lit-BM-17, SPIKE, Wang; PMID 15232106, 17145710]; MCM7 [HPRD, Lit-BM-17, SPIKE, Wang; PMID 15232106, 17145710]; ORC2 [HINT, HPRD, Wang; PMID 11323433, 16549788, 33961781]; ORC3 [HINT, HPRD, IntAct, Lit-BM-17, SPIKE, Wang; PMID 11323433, 17716973, 15232106, 12614612, 15910003, 17145710]; ORC4 [DIP, HINT, HPRD, IntAct, Lit-BM-17, SPIKE, Wang; PMID 18234858, 15232106, 12614612, 15910003, 17145710]; ORC5 [DIP, HINT, Wang; PMID 18234858]; ORC6 [HINT, HPRD; PMID 21502537, 15232106]

Intercellular roles and location: intracellular